Network analysis of the host response in human RECs upon Mtb infection
Mycobacterium tuberculosis Infection of Retinal Endothelial Cells Induces Interferon Signaling Activation: Insights Into Tubercular Retinal Vasculitis. Ikhwanuliman Putera, et al. Invest Ophthalmol Vis Sci. 2025 Jul;66(9). PMC12279072, F4

Network analysis of the host response in human RECs upon Mtb infection. Ingenuity-based pathway analysis of genes that were differentially expressed between live Mtb-infected RECs and REC controls (t = 24 hours). Depicted is the predicted network visualized in a subcellular arrangement. Symbols depict the genes, and the coloring indicates the following: Red genes indicate that the RNA was measured at an increased expression level, green genes indicate that the RNA was measured at a decreased level, and orange indicates genes that are predicted to be activated. The different line coloring means the following: Orange lines indicate a predicted activating effect, yellows lines indicate an inconsistency with what was actually measured for the respective gene, and gray lines indicate an unpredictable effect. Solid lines are indicative of a direct effect, and the dashed lines indicate an indirect effect. The network was generated through the use of QIAGEN IPA

Possible Homo sapiens genes, matched automatically to the figure's text: HLA-C, HLA-B, PCDH17, HLA-A, OASL, IFIT2, TLR3, RSAD2, BST2, PABPC4, IFIT3, IFITM3, EIF2AK2, IFI27, IFITM2, ADAR, ISG20, IRF7, STAT1, IRF1, MX2, SAMHD1, ISG15
